(11R,12S)-epoxy-(5Z,8Z,14Z)-eicosatrienoate (cpd37331) in ModelSEED biochemistry

formula C20H31O3, charge -1; SMILES CCCCC/C=C\C[C@@H]1O[C@@H]1C/C=C\C/C=C\CCCC(=O)[O-]; InChIKey DXOYQVHGIODESM-MFYAFOOZSA-M

Synonyms: (11R,12S)-EpETrE(1-); (11R,12S)-epoxy-(5Z,8Z,14Z)-icosatrienoate; (5Z,8Z)-10-{(2R,3S)-3-[(2Z)-oct-2-en-1-yl]oxiran-2-yl}deca-5,8-dienoate; 11(R),12(S)-EET(1-)

ChEBI 131970

Formed in:
- O2 + Arachidonate + reduced [NADPH--hemoprotein reductase] <=> H2O + H+ + (11R,12S)-epoxy-(5Z,8Z,14Z)-eicosatrienoate + oxidized [NADPH--hemoprotein reductase] (rxn52853)
Consumed in:
- H2O + (11R,12S)-epoxy-(5Z,8Z,14Z)-eicosatrienoate <=> (11R,12R)-dihydroxy-(5Z,8Z,14Z)-eicosatrienoate (rxn53616)
- H2O + (11R,12S)-epoxy-(5Z,8Z,14Z)-eicosatrienoate <=> (11S,12S)-dihydroxy-(5Z,8Z,14Z)-eicosatrienoate (rxn53617)